MNXR166405: 2-hydroxyacyl-CoA lyase

Reaction: a 2-hydroxy-3-methyl fatty acyl-CoA (MNXM6712) = a 2-methyl-branched fatty aldehyde (MNXM6735) + formyl-CoA (MNXM738242)
Not balanced or not checked.
Compounds:
- a 2-hydroxy-3-methyl fatty acyl-CoA (MNXM6712; chebi:58783), C25H37N7O18P3S*, charge -4, SMILES [*]C(C)C(O)C(=O)SCCNC(=O)CCNC(=O)[C@H](O)C(C)(C)COP(=O)([O-])OP(=O)([O-])OC[C@H]1O[C@@H](N2C=NC3=C2N=CN=C3N)[C@H](O)[C@@H]1OP(=O)([O-])[O-]
- a 2-methyl-branched fatty aldehyde (MNXM6735; chebi:49188), C3H5O*, charge 0, SMILES [*]C(C)C=O
- formyl-CoA (MNXM738242; chebi:57376), C22H32N7O17P3S, charge -4, SMILES CC(C)(COP(=O)([O-])OP(=O)([O-])OC[C@H]1O[C@@H](N2C=NC3=C2N=CN=C3N)[C@H](O)[C@@H]1OP(=O)([O-])[O-])[C@@H](O)C(=O)NCCC(=O)NCCSC=O
EC numbers: 4.1.2.63 (2-hydroxyacyl-CoA lyase)

The same reaction in each source database:
- Rhea 25375: a 2-hydroxy-3-methyl fatty acyl-CoA = a 2-methyl-branched fatty aldehyde + formyl-CoA
